Selenocysteinyl-tRNA(Sec) biosynthesis in Shewanella denitrificans (strain OS217 / ATCC BAA-1090 / DSM 15013)

Class: Aminoacyl-tRNA biosynthesis

Sub-pathway: L-seryl-tRNA(Sec) from L-serine and tRNA(Sec)
Step 1 of 1: Serine--tRNA ligase, gene serS (Sden_1747), UniProt Q12NE5, EC 6.1.1.11
  tRNA(Ser) + L-serine + ATP = L-seryl-tRNA(Ser) + AMP + diphosphate + H(+) [RHEA:12292]
  tRNA(Sec) + L-serine + ATP = L-seryl-tRNA(Sec) + AMP + diphosphate + H(+) [RHEA:42580]
  Location: Cytoplasm
  Evidence for the pathway: by sequence model
